Organism: Bos taurus
Type: enzyme
General function: Involved in nucleic acid binding

Associated metabolites
trans-Aconitic acid

Protein: LBR protein (gene LBR, UniProt A6QQV8, BMDBP01650)